Regulator: ATXN2L
Type: protein
Organism: Homo sapiens
Identifier: Q8WWM7
Protein name: Ataxin-2-like protein

Targets:
ATXN2L down-regulates MPL by binding. PMID 11784712
ATXN2L acts, with unknown effect, on DDX6 by binding. PMID 23209657